Kinase: Prkcd (protein kinase C, delta)
Species: Rattus norvegicus
Database: PhosphoSitePlus kinase-substrate dataset
Notation: residue and position, then seven residues on each side, with modifiable residues in lower case

Substrates (15):
- Tagln (transgelin): S181 VIGLQMGsNrGAsQA in Calponin (in vivo, human kinase)
- Klf4 (KLF transcription factor 4): T400 RKRTATHtCDYAGCG in zf-C2H2 (in vivo)
- Ckm (creatine kinase, M-type): S128 LDPNyVLssRVRTGR (in vitro)
- Plcb3 (phospholipase C beta 3): S1105 LDRKRNNsISEAKTR in PLC-beta_C (in vivo)
- Prkcd (protein kinase C, delta): S662 QtAFKGFsFVNPKYE in Pkinase_C (in vivo)
- Hmga1 (high mobility group AT-hook 1): S44 PGTALVGsQKEPSEV (in vitro, human kinase); S64 PRGRPKGsKNKGTAK (in vitro, human kinase)
- Pa2g4 (proliferation-associated 2G4): S360 ELKALLQsSASRKTQ (in vitro, human kinase); S360 ELKALLQsSASRKTQ (in vivo)
- Sdc4 (syndecan 4): S183 MKKKDEGsYDLGKKP in Syndecan (in vivo and in vitro, human kinase)
- Tnni3 (troponin I3, cardiac type): S23 PAPVRRRssANYRAY in Troponin-I_N (in vitro); T144 RGKFkRPtLRRVRIs in Troponin (in vitro); S24 APVRRRssANYRAYA in Troponin-I_N (in vitro)
- Nalcn (sodium leak channel, non-selective): S1653 TLSDRGGsRQDAADT (in vivo)
- Irs1 (insulin receptor substrate 1): S612 DDGyMPMsPGVAPVP (in vitro, human kinase); S307 TEsITATsPASMVGG (in vitro, human kinase); S24 GYLRKPKsMHKRFFV in PH (in vitro, human kinase); S357 HAHRHRGssRLHPPL (in vivo)
- Prkd1 (protein kinase D1): S748 GEKsFRRsVVGTPAY in Pkinase (in vivo); S744 ARIIGEKsFRRsVVG in Pkinase (in vivo)
- Grin2b (glutamate ionotropic receptor NMDA type subunit 2B): S1303 NKLRRQHsyDtFVDL in NMDAR2_C (in vivo, human kinase)
- Dnm1l (dynamin 1-like): S635 PIPIMPAsPQKGHAV (in vivo and in vitro, human kinase)
- Ppara (peroxisome proliferator activated receptor alpha): T129 CKGFFRRtIRLKLAY in zf-C4 (in vitro, human kinase); S110 RICGDKAsGYHYGVH in zf-C4 (in vitro, human kinase); S179 RFGRMPRsEKAKLKA (in vitro, human kinase)
